New Molecular Targets for Antidepressant Drugs
New Molecular Targets for Antidepressant Drugs. Johannes Kornhuber, et al. Pharmaceuticals (Basel). 2021 Sep;14(9):894. PMC8472072, F2

In recent years, two new molecular targets of antidepressants have been discovered. Many antidepressants functionally inhibit ASM, causing a reduction in ceramide in the cell membrane as a forward effect and a slow increase in sphingomyelin as a backward effect. Sphingomyelin increases autophagy via intermediate steps. Because ceramide in the cell membrane displaces cholesterol, antidepressants increase cholesterol by lowering ceramide levels. Cholesterol enhances TRKB dimerization and, thus, antidepressant binding. The BDNF-TRKB pathway induces autophagy, and so both signaling pathways converge here. A reduction in autophagy is observed in many of the phenomena associated with MDD, and increasing the rate of autophagy is likely to be useful in treating patients with MDD. Abbreviations: ASM, acid sphingomyelinase; BDNF, brain-derived neurotrophic factor; TRKB, tyrosine kinase receptor 2.
